MNXR205714: reaction in the MetaNetX namespace

Reaction: D-glucose (MNXM1364061) + Dextrin (MNXM1560586) = beta-D-Galactopyranosyl-(1->4)-beta-D-galactopyranosyl-(1->4)-D-galactose (MNXM93431) + H2O (WATER)
Not balanced or not checked.
Compounds:
- D-glucose (MNXM1364061; chebi:4167), C6H12O6, charge 0, SMILES OC[C@H]1OC(O)[C@H](O)[C@@H](O)[C@@H]1O
- Dextrin (MNXM1560586; vmhM:dextrin), C18H32O16, charge 0, SMILES OC[C@H]1OC(O[C@H]2[C@H](O)[C@@H](O)C(O[C@H]3[C@H](O)[C@@H](O)[C@@H](O)O[C@@H]3CO)O[C@@H]2CO)[C@H](O)[C@@H](O)[C@@H]1O
- beta-D-Galactopyranosyl-(1->4)-beta-D-galactopyranosyl-(1->4)-D-galactose (MNXM93431; chebi:173277), C18H32O16, charge 0, SMILES OCC1OC(OC2C(CO)OC(OC3C(CO)OC(O)C(O)C3O)C(O)C2O)C(O)C(O)C1O
- H2O (WATER; mnx:WATER), H2O, charge 0, SMILES [H]O[H]

The same reaction in each source database:
- VMH HMR_9464: Water + Dextrin (Recon3D) => D-glucose + Dextrin(N-1)
